Organism: Mus musculus

Receptors in cell-cell communication lists:
1. Itga6 (Integrin alpha-6): listed by Cain 2020, LIANA mouse consensus, OmniPath ligrecextra, Skelly 2018; stimulation; PMID 32196115
2. Itga1 (Integrin alpha-1): listed by Cain 2020, OmniPath ligrecextra, Skelly 2018; stimulation; PMID 32196115
3. Itga2 (Integrin alpha-2): listed by Cain 2020, OmniPath ligrecextra, Skelly 2018; stimulation; PMID 32196115
4. Itgb1 (Integrin beta-1): listed by Cain 2020, OmniPath ligrecextra, Skelly 2018; stimulation; PMID 32196115
5. Sdc1 (Syndecan-1): listed by CellChatDB v2, LIANA mouse consensus, OmniPath ligrecextra; COLLAGEN signalling; ecm-receptor; KEGG: mmu04512; stimulation
6. Cd44 (CD44 antigen): listed by CellChatDB v2, LIANA mouse consensus; COLLAGEN signalling; ecm-receptor; KEGG: mmu04512
7. Gp6 (Platelet glycoprotein VI): listed by CellChatDB v2, LIANA mouse consensus; COLLAGEN signalling; ecm-receptor; KEGG: mmu04512
8. Itga1+Itgb1: listed by CellChatDB v2, LIANA mouse consensus; COLLAGEN signalling; ecm-receptor; KEGG: mmu04512
9. Itga10+Itgb1: listed by CellChatDB v2, LIANA mouse consensus; COLLAGEN signalling; ecm-receptor; KEGG: mmu04512
10. Itga11+Itgb1: listed by CellChatDB v2, LIANA mouse consensus; COLLAGEN signalling; ecm-receptor; KEGG: mmu04512
11. Itga2+Itgb1: listed by CellChatDB v2, LIANA mouse consensus; COLLAGEN signalling; ecm-receptor; KEGG: mmu04512
12. Itga3+Itgb1: listed by CellChatDB v2, LIANA mouse consensus; COLLAGEN signalling; ecm-receptor; KEGG: mmu04512
13. Itga9+Itgb1: listed by CellChatDB v2, LIANA mouse consensus; COLLAGEN signalling; ecm-receptor; KEGG: mmu04512
14. Itgav+Itgb8: listed by CellChatDB v2, LIANA mouse consensus; COLLAGEN signalling; ecm-receptor; KEGG: mmu04512
15. Sdc4 (Syndecan-4): listed by CellChatDB v2, OmniPath ligrecextra; COLLAGEN signalling; ecm-receptor; KEGG: mmu04512; stimulation
16. A2APM2: listed by OmniPath ligrecextra; stimulation

Ligand: Col6a1
Protein name: Collagen alpha-1(VI) chain